Organism: Gallus gallus
Source: PhosphoSitePlus regulatory sites

Modified sites with a known effect (2):
- T261 phosphorylation: PSSTQPStPTPSSTQ | process: cell cycle regulation; apoptosis, induced | PMID 22586272
- T263 phosphorylation: STQPSTPtPSSTQDH | process: cell cycle regulation; apoptosis, induced | PMID 22586272

Protein: E2F4 (E2F transcription factor 4)
Protein type: DNA-binding
UniProt: E1BUH4
